# spermatogenesis- and oogenesis-specific basic helix-loop-helix-containing protein 1
KEGG ortholog K22495
Symbol: SOHLH1

## Genes in model organisms
  Homo sapiens (human): SOHLH1
  Mus musculus (house mouse): Sohlh1
